Phosphoribosylformylglycinamidine cyclo-ligase (gene PURM, UniProt Q8E2G1, HMDBP13456); also called AIR synthase, AIRS, Phosphoribosyl-aminoimidazole synthetase

Organism: Streptococcus agalactiae 2603V/R
EC: 6.3.3.1
Domains: AIRS (PF00586), AIRS_C (PF02769)

Associated metabolites
Acetamidine

Pathways
Biosynthesis of secondary metabolites (map01110); IMP biosynthesis via de novo pathway; Purine metabolism (map00230)

Gene Ontology
Biological process: 'de novo' IMP biosynthetic process
Cellular component: cytoplasm
Molecular function: ATP binding; phosphoribosylformylglycinamidine cyclo-ligase activity

References
PMID 12200547